RHEA:42856: 1,2-dioctanoyl-sn-glycero-3-diphosphate + H2O = 1,2-dioctanoyl-sn-glycero-3-phosphate + phosphate + H(+)

Left side:
- 1,2-dioctanoyl-sn-glycero-3-diphosphate [1,2-dioctanoyl-sn-glycerol 3-diphosphate(3−)]: CHEBI:82765; formula C19H35O11P2, charge -3; SMILES CCCCCCCC(=O)OC[C@H](COP(=O)([O-])OP(=O)([O-])[O-])OC(=O)CCCCCCC
- H2O [water]: CHEBI:15377; formula H2O, charge 0; SMILES O
Right side:
- 1,2-dioctanoyl-sn-glycero-3-phosphate [1,2-dioctanoyl-sn-glycero-3-phosphate(2−)]: CHEBI:78229; formula C19H35O8P, charge -2; SMILES CCCCCCCC(=O)OC[C@H](COP(=O)([O-])[O-])OC(=O)CCCCCCC
- phosphate [hydrogenphosphate]: CHEBI:43474; formula HO4P, charge -2; SMILES O=P([O-])([O-])O
- H(+) [hydron]: CHEBI:15378; formula H, charge 1; SMILES [H+]
Reaction SMILES (left to right): CCCCCCCC(=O)OC[C@H](COP(=O)([O-])OP(=O)([O-])[O-])OC(=O)CCCCCCC.[H]O[H]>>CCCCCCCC(=O)OC[C@H](COP(=O)([O-])[O-])OC(=O)CCCCCCC.O=P([O-])([O-])O.[H+]
Status: approved, chemically balanced.
Gene Ontology function: GO:0000810 diacylglycerol diphosphate phosphatase activity
Specific form of: a 1,2-diacyl-sn-glycerol 3-diphosphate + H2O = a 1,2-diacyl-sn-glycero-3-phosphate + phosphate + H(+) (RHEA:27449)

Enzymes curated in Swiss-Prot (5 proteins, 3 organisms):
- Homo sapiens (Human): PLPP4, Phospholipid phosphatase 4 (Q5VZY2; physiological direction left-to-right; experimental; PMID:17590538); PLPP5, Phospholipid phosphatase 5 (Q8NEB5; physiological direction left-to-right; experimental; PMID:17590538)
- Mus musculus (Mouse): Plpp4, Phospholipid phosphatase 4 (Q0VBU9; physiological direction left-to-right; by similarity); Plpp5, Phospholipid phosphatase 5 (Q3UMZ3; physiological direction left-to-right; by similarity)
- Xenopus laevis (African clawed frog): plpp5, Phospholipid phosphatase 5 (Q6GQ62; physiological direction left-to-right; by similarity)

Literature: PMID:17590538
